MNXR154336: Acyl-CoA dehydrogenase (14:3(4Z,7Z,10Z))

Reaction: (2E,4Z,7Z,10Z)-tetradecatetraenoyl-CoA + FADH2 = (4Z,7Z,10Z)-tetradecatrienoyl-CoA + FAD
Not balanced or not checked.
Compounds:
- (2E,4Z,7Z,10Z)-tetradecatetraenoyl-CoA (MNXM1094249; biggM:td24710coa)
- FADH2 (MNXM1105762; chebi:58307), C27H33N9O15P2, charge -2, SMILES CC1=CC2=C(C=C1C)N(C[C@H](O)[C@H](O)[C@H](O)COP(=O)([O-])OP(=O)([O-])OC[C@H]1O[C@@H](N3C=NC4=C3N=CN=C4N)[C@H](O)[C@@H]1O)C1=C(N2)C(=O)NC(=O)N1
- (4Z,7Z,10Z)-tetradecatrienoyl-CoA (MNXM1094259; biggM:td4710coa)
- FAD (MNXM1364149; chebi:57692), C27H33N9O15P2, charge 0, SMILES CC1=CC2=C(C=C1C)N(C[C@H](O)[C@H](O)[C@H](O)COP(=O)(O)OP(=O)(O)OC[C@H]1O[C@@H](N3C=NC4=C3N=CN=C4N)[C@H](O)[C@@H]1O)C1=NC(=O)NC(=O)C1=N2

The same reaction in each source database:
- BiGG ACOADH143_4Z7Z10Z_m (Acyl-CoA dehydrogenase (14:3(4Z,7Z,10Z))): Flavin adenine dinucleotide reduced + (2E,4Z,7Z,10Z)-tetradecatetraenoyl-CoA = Flavin adenine dinucleotide oxidized + (4Z,7Z,10Z)-tetradecatrienoyl-CoA
